Drug: Mequitazine (JP19/INN)
KEGG drug D01324
Also called: Kitazemin (TN)

Properties
- Formula: C20H22N2S
- Exact mass: 322.1504
- Mol weight: 322.47

Efficacy
- Antiallergic, Antiasthmatic, H1 receptor antagonist

Targets
- HRH1

Pathways of the targets
- Calcium signaling pathway (hsa04020)
- Neuroactive ligand-receptor interaction (hsa04080)

Metabolism
- Enzyme: CYP2D6

Class
- Anti-allergic agent
- DG01557  Histamine receptor antagonist
- DG01482  Histamine receptor H1 antagonist
- Dermatological agent
- DG03243  Atopic dermatitis agent
- Metabolizing enzyme substrate
- DG01644  CYP2D6 substrate

Classification
- Anatomical Therapeutic Chemical (ATC) classification > R RESPIRATORY SYSTEM > R06 ANTIHISTAMINES FOR SYSTEMIC USE > R06A ANTIHISTAMINES FOR SYSTEMIC USE > R06AD Phenothiazine derivatives > R06AD07 Mequitazine
- Therapeutic category of drugs in Japan > 4  Agents affecting cellular function > 44  Allergic agents > 441  Antihistamines > 4413  Phenothiazines
- Classification of Japanese OTC drugs > Agents for nervous and sensory systems > 01 Cold remedy (oral use)
- Classification of Japanese OTC drugs > Allergic agents > 52 Antihistamine based drugs
- Classification of Japanese OTC drugs > Agents for otolaryngologic use > 69 Oral medicine for nasal inflammation
- Risk category of Japanese OTC drugs > Second-class OTC drugs > Inorganic and organic chemicals > Mequitazine
- Drug groups > Anti-allergic agent > DG01557  Histamine receptor antagonist > DG01482  Histamine receptor H1 antagonist
- Drug groups > Dermatological agent > DG03243  Atopic dermatitis agent
- Drug groups > Metabolizing enzyme substrate > DG01644  CYP2D6 substrate
- Target-based classification of drugs > G Protein-coupled receptors > Rhodopsin family > Histamine > HRH1
- Drugs listed in the Japanese Pharmacopoeia > Chemicals
- Drug metabolizing enzymes and transporters [br08309.html] > Drug metabolizing enzymes
- Rx-to-OTC switch list in Japan [br08314.html]

Comment
- Phenothiazine derivative
- Same as: C12755
- Therapeutic category: 4413
- ATC code: R06AD07
- Product: D01324<JP>

Cross-references
- CAS: 29216-28-2
- PubChem: 7848387
- ChEBI: 31821
- LigandBox: D01324
- J-GLOBAL: J342.305K
